Coagulation factor V (gene F5, UniProt Q28107, BMDBP01932)

Organism: Bos taurus
Type: enzyme
General function: Transcription
Specific function: Central regulator of hemostasis. It serves as a critical cofactor for the prothrombinase activity of factor Xa that results in the activation of prothrombin to thrombin.

Reactions:
Prothrombin => Thrombin

Associated metabolites:
Calcium; Copper